MNXR187316: reaction in the MetaNetX namespace

Reaction: Trans-Delta2-meromycolyl-ACP-24-to-45 (MNXM744311) + H2O (WATER) = 3-OH-Meromycolyl-ACP-24-to-45 (MNXM744388)
Mass and charge balanced.
Compounds:
- Trans-Delta2-meromycolyl-ACP-24-to-45 (MNXM744311; seedM:cpd36884), C38H69N3O9PS*3, charge 0, SMILES [*]CCCCCCCCCCCCCCCCCCCCC/C=C/C(=O)SCCNC(=O)CCNC(=O)[C@H](O)C(C)(C)COP(=O)([O-])OC[C@H]([NH2+][*])C([*])=O
- H2O (WATER; mnx:WATER), H2O, charge 0, SMILES [H]O[H]
- 3-OH-Meromycolyl-ACP-24-to-45 (MNXM744388; seedM:cpd37226), C38H71N3O10PS*3, charge 0, SMILES [*]CCCCCCCCCCCCCCCCCCCCC[C@@H](O)CC(=O)SCCNC(=O)CCNC(=O)[C@H](O)C(C)(C)COP(=O)([O-])OC[C@H]([NH2+][*])C([*])=O

The same reaction in each source database:
- ModelSEED rxn47188: 3-OH-Meromycolyl-ACP-24-to-45 = H2O + Trans-Delta2-meromycolyl-ACP-24-to-45
